Type: synthetic organic

Targets:
1. dipeptidyl peptidase 4 [DPP4] (inhibitor, inhibition; pIC50 4.7; human; PMID 20718420)
2. dipeptidyl peptidase 8 [DPP8] (inhibitor, inhibition; pIC50 5.4; human; PMID 20718420)
3. dipeptidyl peptidase 9 [DPP9] (inhibitor, inhibition; pIC50 5.6; human; PMID 20718420)
4. fibroblast activation protein alpha [FAP] (inhibitor, inhibition, selective; pIC50 7.7; human; PMID 20718420)

Ligand: compound 9 [PMID: 20718420]